MNXR114925: hydroxyphenylacetonitrile 2-monooxygenase

Reaction: 4-hydroxyphenylacetonitrile + a reduced flavin + O2 = an oxidized flavin + (S)-4-hydroxymandelonitrile + H2O
Not balanced or not checked.
Compounds:
- 4-hydroxyphenylacetonitrile (MNXM3751; chebi:16667), C8H7NO, charge 0, SMILES N#CCC1=CC=C(O)C=C1
- a reduced flavin (MNXM728238; chebi:62787), C12H11N4O2*, charge 0, SMILES [*]N1C2=CC(C)=C(C)C=C2NC2=C1NC(=O)NC2=O
- O2 (MNXM735438; chebi:15379), O2, charge 0, SMILES O=O
- an oxidized flavin (MNXM729100; chebi:60531), C12H8N4O2*, charge -1, SMILES [*]N1C2=CC(C)=C(C)C=C2N=C2C(=O)[N-]C(=O)N=C21
- (S)-4-hydroxymandelonitrile (MNXM768; chebi:16660), C8H7NO2, charge 0, SMILES N#C[C@@H](O)C1=CC=C(O)C=C1
- H2O (WATER; mnx:WATER), H2O, charge 0, SMILES [H]O[H]

The same reaction in each source database:
- MetaCyc 1.14.13.42-RXN (hydroxyphenylacetonitrile 2-monooxygenase; 4-hydroxyphenylacetonitrile hydroxylase; 4-hydroxyphenylacetonitrile,NADPH:oxygen oxidoreductase (2-hydroxylating)): (4-hydroxyphenyl)acetonitrile + dioxygen + a reduced [NADPH-hemoprotein reductase] => (S)-4-hydroxymandelonitrile + H2O + an oxidized [NADPH-hemoprotein reductase]
